One subsystem of iLB1027_lipid, a genome-scale metabolic model of Phaeodactylum tricornutum CCAP 1055/1: 10 reactions and 11 genes.

1. Acetohydroxy acid isomeroreductase  mitochondrial, EC 1.1.1.86, 1.1.1.383
   (S)-2-Acetolactate + H+ + NADPH -> (R)-2,3-Dihydroxy-3-methylbutanoate + NADP+  (mitochondria)
   Genes: PHATRDRAFT_draft348
   Rhea 22070, 22068; KEGG R04439; MetaNetX MNXR97523

2. Dihydroxy acid dehydratase  2 3 dihydroxy 3 methylbutanoate   mitochondrial, EC 4.2.1.9
   (R)-2,3-Dihydroxy-3-methylbutanoate -> 3-Methyl-2-oxobutanoate + H2O  (mitochondria)
   Genes: PHATRDRAFT_20547
   Rhea 24810, 24811; KEGG R04441; MetaNetX MNXR97358

3. 5,10-Methylenetetrahydrofolate:3-methyl-2-oxobutanoate hydroxymethyltransferase, EC 2.1.2.11
   3-Methyl-2-oxobutanoate + H2O + 5,10-Methylenetetrahydrofolate -> 2-Dehydropantoate + 5,6,7,8-Tetrahydrofolate  (mitochondria)
   Genes: PHATRDRAFT_8765
   Rhea 11824, 11827; KEGG R01226; MetaNetX MNXR101702

4. 2 dehydropantoate 2 reductase  mitochondrial, EC 1.1.1.169
   2-Dehydropantoate + H+ + NADPH <-> NADP+ + (R)-Pantoate  (mitochondria)
   Genes: PHATRDRAFT_39578
   Rhea 16233, 16234; KEGG R02472; MetaNetX MNXR97779

5. D-pantoate:beta-alanine ligase (AMP-forming), EC 6.3.2.1
   Beta-Alanine + ATP + (R)-Pantoate -> AMP + H+ + (R)-Pantothenate + Diphosphate  (mitochondria)
   Genes: PHATRDRAFT_22955

6. Pantothenate kinase (mitochondrial), EC 2.7.1.33
   ATP + (R)-Pantothenate -> D-4'-Phosphopantothenate + ADP + H+  (mitochondria)
   Genes: PHATRDRAFT_3145
   Rhea 16376, 16375; KEGG R03018; MetaNetX MNXR103050

7. 4'-Phosphopantothenate:L-cysteine ligase (CTP), EC 6.3.2.5
   D-4'-Phosphopantothenate + CTP + L-Cysteine -> N-((R)-4-Phosphopantothenoyl)-L-cysteine + CMP + H+ + Diphosphate  (mitochondria)
   Genes: PHATRDRAFT_10005

8. N-[(R)-4-Phosphopantothenoyl]-L-cysteine carboxy-lyase Pantothenate and CoA biosynthesis EC:4.1.1.36
   N-((R)-4-Phosphopantothenoyl)-L-cysteine + H+ -> CO2 + Pantetheine 4'-phosphate  (mitochondria)
   Genes: PHATRDRAFT_10089
   Rhea 16793, 16796; KEGG R03269; MetaNetX MNXR103098

9. Panthetheine phosphate adenylyltransferase, EC 2.7.7.3
   ATP + H+ + Pantetheine 4'-phosphate <-> Dephospho-CoA + Diphosphate  (mitochondria)
   Genes: PHATRDRAFT_48302 or PHATRDRAFT_43748
   Rhea 19803, 19802; KEGG R03035; MetaNetX MNXR95892

10. Dephospho-CoA kinase, EC 2.7.1.24
   ATP + Dephospho-CoA -> ADP + CoA + H+  (cytosol)
   Genes: PHATRDRAFT_8876
   Rhea 18248, 18245; KEGG R00130; MetaNetX MNXR97762

Subsystem: Cofactor biosynthesis: Pantothenate and CoA biosynthesis